HDAC6-RPS6 complex
Homo sapiens, CORUM

Histone deacetylase 6 (HDAC6) is known as a cytoplasmic enzyme that regulates cell migration, cell adhesion, and degradation of misfolded proteins by deacetylating substrates such as alpha-tubulin and Hsp90. Arsenite caused colocalization of HDAC6 with the ribosomal large and small subunit protein L36a and S6. This physical interaction of HDAC6 with ribosomes pointed to a role of HDAC6 in stress-induced protein translation (PMID: 22367689).

Functions: regulation of translation; histone deacetylase binding; ribosomal small subunit binding; response to sodium arsenite
Cell line: HaCaT keratinocytes, F65 normal human skin fibroblasts
Purification: far western blotting; western blot; fluorescence microscopy
Reference: PMID 22367689

Subunits (2):
- RPS6 (ribosomal protein S6): Small ribosomal subunit protein eS6
- HDAC6 (histone deacetylase 6): Histone deacetylase 6
